Dhx9 (MGI:MGI:108177)
Organism: Mus musculus
Type: Gene Ontology causal activity model

Annotated activities:
- Dhx9 acts causally upstream of or within cellular response to heat (occurs in lens) [PMID 18755693]
- Dhx9 acts causally upstream of or within circadian rhythm (occurs in fibroblast) [PMID 22767893]
- Dhx9 has protein binding; input Ddx5 [PMID 22767893]
- Dhx9 has protein binding; input Per2 [PMID 22767893]
Other statements:
- Dhx9 (located in nucleolus) [PMID 14729462]
- Dhx9 (part of ribonucleoprotein complex) [PMID 18809582]